Reaction: 2-methyl-6-(all-trans-nonaprenyl)benzene-1,4-diol (MNXM1370220) + H2O (WATER) = 4-hydroxy-3-(all-trans-nonaprenyl)benzoate (MNXM733462)
Not balanced or not checked.

The same reaction in each source database:
- ModelSEED: 5 H+ + Nonaprenyl-4-hydroxybenzoate = H2O + 2-Methyl-6-solanyl-1,4-benzoquinol

Names: RXN-12944.c

Source identifiers: ModelSEED rxn23267
MetaNetX MNXR176533
